Reaction: H2O + 1,3-beta-D-Glucan <-> alpha-D-Glucose + 1,3-beta-D-Glucan (SABIO-RK)
Pathways: Starch and sucrose metabolism
KEGG Reaction: R03115